RHEA:40647: 1-acyl-2-(5Z,8Z,11Z,14Z)-eicosatetraenoyl-sn-glycero-3-phosphoethanolamine + H2O = a 1-acyl-sn-glycero-3-phosphoethanolamine + (5Z,8Z,11Z,14Z)-eicosatetraenoate + H(+)

Left side:
- 1-acyl-2-(5Z,8Z,11Z,14Z)-eicosatetraenoyl-sn-glycero-3-phosphoethanolamine [1-acyl-2-arachidonoyl-sn-glycero-3-phosphoethanolamine zwitterion]: CHEBI:75067; formula C26H43NO8PR, charge 0; SMILES *C(=O)OC[C@H](COP(=O)([O-])OCC[NH3+])OC(=O)CCC/C=C\C/C=C\C/C=C\C/C=C\CCCCC
- H2O [water]: CHEBI:15377; formula H2O, charge 0; SMILES O
Right side:
- a 1-acyl-sn-glycero-3-phosphoethanolamine [1-acyl-sn-glycero-3-phosphoethanolamine zwitterion]: CHEBI:64381; formula C6H13NO7PR, charge 0; SMILES [1*]C(=O)OC[C@@H](O)COP(=O)([O-])OCC[NH3+]
- (5Z,8Z,11Z,14Z)-eicosatetraenoate [arachidonate]: CHEBI:32395; formula C20H31O2, charge -1; SMILES CCCCC/C=C\C/C=C\C/C=C\C/C=C\CCCC(=O)[O-]
- H(+) [hydron]: CHEBI:15378; formula H, charge 1; SMILES [H+]
Reaction SMILES (left to right): *C(=O)OC[C@H](COP(=O)([O-])OCC[NH3+])OC(=O)CCC/C=C\C/C=C\C/C=C\C/C=C\CCCCC.[H]O[H]>>[1*]C(=O)OC[C@@H](O)COP(=O)([O-])OCC[NH3+].CCCCC/C=C\C/C=C\C/C=C\C/C=C\CCCC(=O)[O-].[H+]
Status: approved, chemically balanced.
Specific form of: a 1,2-diacyl-sn-glycero-3-phosphoethanolamine + H2O = a 1-acyl-sn-glycero-3-phosphoethanolamine + a fatty acid + H(+) (RHEA:44604)
General form of 2 reaction(s):
- 1-hexadecanoyl-2-(5Z,8Z,11Z,14Z-eicosatetraenoyl)-sn-glycero-3-phosphoethanolamine + H2O = 1-hexadecanoyl-sn-glycero-3-phosphoethanolamine + (5Z,8Z,11Z,14Z)-eicosatetraenoate + H(+) (RHEA:40431)
- 1-heptadecanoyl-2-(5Z,8Z,11Z,14Z-eicosatetraenoyl)-sn-glycero-3-phosphoethanolamine + H2O = 1-heptadecanoyl-sn-glycero-3-phosphoethanolamine + (5Z,8Z,11Z,14Z)-eicosatetraenoate + H(+) (RHEA:44540)

Enzymes curated in Swiss-Prot (10 proteins, 6 organisms):
- Bos taurus (Bovine): PLA2G15, Lysosomal phospholipase A and acyltransferase (Q8WMP9; physiological direction left-to-right; experimental; PMID:9525960)
- Homo sapiens (Human): PLA2G15, Lysosomal phospholipase A and acyltransferase (Q8NCC3; physiological direction left-to-right; by similarity); PNPLA8, Calcium-independent phospholipase A2-gamma (Q9NP80; physiological direction left-to-right; experimental; PMID:15695510, PMID:18171998)
- Oryctolagus cuniculus (Rabbit): PLA2G2A, Phospholipase A2, membrane associated (P14422; physiological direction left-to-right; experimental; PMID:2668261); PNPLA8, Calcium-independent phospholipase A2-gamma (Q5XTS1; physiological direction left-to-right; by similarity)
- Canis lupus familiaris (Dog) (Canis familiaris): PLA2G15, Lysosomal phospholipase A and acyltransferase (Q6XPZ3; physiological direction left-to-right; by similarity)
- Mus musculus (Mouse): Pnpla8, Calcium-independent phospholipase A2-gamma (Q8K1N1; physiological direction left-to-right; by similarity); Pla2g15, Lysosomal phospholipase A and acyltransferase (Q8VEB4; physiological direction left-to-right; by similarity)
- Rattus norvegicus (Rat): Pnpla8, Calcium-independent phospholipase A2-gamma (D3ZRC4; physiological direction left-to-right; by similarity); Pla2g15, Lysosomal phospholipase A and acyltransferase (Q675A5; physiological direction left-to-right; by similarity)

Literature: PMID:15695510, PMID:9525960
